Organism: Blochmanniella pennsylvanica (strain BPEN)

Sub-pathway: phosphatidylethanolamine from CDP-diacylglycerol
Step 2 of 2: Phosphatidylserine decarboxylase proenzyme, gene psd (BPEN_076), UniProt Q493W4, EC 4.1.1.65
  a 1,2-diacyl-sn-glycero-3-phospho-L-serine + H(+) = a 1,2-diacyl-sn-glycero-3-phosphoethanolamine + CO2 [RHEA:20828]
  Cofactors: pyruvate
  Location: Cell membrane; Peripheral membrane protein
  Function: Catalyzes the formation of phosphatidylethanolamine (PtdEtn) from phosphatidylserine (PtdSer).
  Evidence for the pathway: by sequence model

Pathway: phosphatidylethanolamine biosynthesis (phospholipid metabolism) in Blochmanniella pennsylvanica (strain BPEN).
